Organism: Escherichia coli K-12

Subunits:
Para-aminobenzoate synthase component 1 (pabB, UniProt P05041), EC 2.6.1.85. Involved in biosynthetic process. Catalyzes the biosynthesis of 4-amino-4-deoxychorismate (ADC) from chorismate and glutamine.
Para-aminobenzoate synthase glutamine amidotransferase component II (pabA, UniProt P00903), EC 2.6.1.85. Involved in metabolic process. Catalyzes the biosynthesis of 4-amino-4-deoxychorismate (ADC) from chorismate and glutamine.

Reactions catalysed:
Chorismate + L-Glutamine => L-Glutamic acid + 4-amino-4-deoxychorismate

Enzyme or complex: 4-amino-4-deoxychorismate synthase